fadD15 (Long-chain-fatty-acid--CoA ligase FadD15, O53521), Mycobacterium tuberculosis H37Rv

Lipid metabolism enzyme curated in SwissLipids (SLP:000000981). Curated reactions: 2.

- dodecanoate + ATP + CoA => dodecanoyl-CoA + diphosphate + AMP [RHEA:33624]
- CoA + ATP + hexadecanoate => hexadecanoyl-CoA + diphosphate + AMP [RHEA:30752]